A lipid-related gene of Rattus norvegicus (LIPID MAPS Proteome Database).

Reactome pathways: Fatty acid, triacylglycerol, and ketone body metabolism; Glycerophospholipid biosynthesis; Metabolism; Metabolism of lipids and lipoproteins; Phospholipid metabolism; Synthesis of PA; Triglyceride Biosynthesis
GO function: 1-acylglycerol-3-phosphate O-acyltransferase activity (IEA)
GO process: acylglycerol metabolic process (IEA); hematopoietic progenitor cell differentiation (IEA)
GO component: mitochondrion (IEA)
Domains: Phospholipid/glycerol acyltransferase

Together, these records describe Agpat5, 1-acylglycerol-3-phosphate O-acyltransferase 5 (Rattus norvegicus).